SCARNA6 (Homo sapiens): relations recorded in Comparative Toxicogenomics Database

SCARNA6 is affected by Arsenic [PMID 25304211]; benzo[a]pyrene [PMID 27901495]; bisphenol A [PMID 29275510]; butanal [PMID 26079696]; cisplatin [PMID 27392435]; doxorubicin [PMID 29803840]; sodium arsenite [PMID 34032870].